Menaquinone biosynthesis in Vibrio cholerae serotype O1 (strain ATCC 39315 / El Tor Inaba N16961)

Class: Quinol/quinone metabolism

Member: o-succinylbenzoate synthase, gene menC (VC_1972), UniProt Q9KQM6, EC 4.2.1.113
  (1R,6R)-6-hydroxy-2-succinyl-cyclohexa-2,4-diene-1-carboxylate = 2-succinylbenzoate + H2O [RHEA:10196]
  Cofactors: a divalent metal cation
  Function: Converts 2-succinyl-6-hydroxy-2,4-cyclohexadiene-1-carboxylate (SHCHC) to 2-succinylbenzoate (OSB).
  Evidence for the pathway: by sequence model
Member: 2-succinyl-5-enolpyruvyl-6-hydroxy-3-cyclohexene-1-carboxylate synthase, gene menD (VC_1975), UniProt Q9KQM3, EC 2.2.1.9
  isochorismate + 2-oxoglutarate + H(+) = 5-enolpyruvoyl-6-hydroxy-2-succinyl-cyclohex-3-ene-1-carboxylate + CO2 [RHEA:25593]
  Cofactors: Mg(2+), Mn(2+), thiamine diphosphate
  Evidence for the pathway: by sequence model

Sub-pathway: menaquinol from 1,4-dihydroxy-2-naphthoate
Step 2 of 2: Ubiquinone/menaquinone biosynthesis C-methyltransferase UbiE, gene ubiE (VC_0083), UniProt Q9KVQ6, EC 2.1.1.163, 2.1.1.201
  a 2-demethylmenaquinol + S-adenosyl-L-methionine = a menaquinol + S-adenosyl-L-homocysteine + H(+) [RHEA:42640]
  a 2-methoxy-6-(all-trans-polyprenyl)benzene-1,4-diol + S-adenosyl-L-methionine = a 5-methoxy-2-methyl-3-(all-trans-polyprenyl)benzene-1,4-diol + S-adenosyl-L-homocysteine + H(+) [RHEA:28286]
  Function: Methyltransferase required for the conversion of demethylmenaquinol (DMKH2) to menaquinol (MKH2) and the conversion of 2-polyprenyl-6-methoxy-1,4-benzoquinol (DDMQH2) to 2-polyprenyl-3-methyl-6-methoxy-1,4-benzoquinol (DMQH2).
  Evidence for the pathway: by sequence model
